MNXR158900: Enoyl Coenzyme A Hydratase

Reaction: 8 NADH (MNXM10) + 9 acetyl-CoA (MNXM1104266) + 4 FADH2 (MNXM1105762) + 16 H(+) (MNXM1) = (6Z,9Z,12Z,15Z)-octadecatetraenoyl-CoA (MNXM1103967) + 4 FAD (MNXM1364149) + 8 CoA (MNXM727276) + 8 NAD(+) (MNXM8) + 8 H2O (WATER)
Mass and charge balanced.
Compounds:
- NADH (MNXM10; chebi:57945), C21H27N7O14P2, charge -2, SMILES NC(=O)C1=CN([C@@H]2O[C@H](COP(=O)([O-])OP(=O)([O-])OC[C@H]3O[C@@H](N4C=NC5=C4N=CN=C5N)[C@H](O)[C@@H]3O)[C@@H](O)[C@H]2O)C=CC1
- acetyl-CoA (MNXM1104266; chebi:57288), C23H34N7O17P3S, charge -4, SMILES CC(=O)SCCNC(=O)CCNC(=O)[C@H](O)C(C)(C)COP(=O)([O-])OP(=O)([O-])OC[C@H]1O[C@@H](N2C=NC3=C2N=CN=C3N)[C@H](O)[C@@H]1OP(=O)([O-])[O-]
- FADH2 (MNXM1105762; chebi:58307), C27H33N9O15P2, charge -2, SMILES CC1=CC2=C(C=C1C)N(C[C@H](O)[C@H](O)[C@H](O)COP(=O)([O-])OP(=O)([O-])OC[C@H]1O[C@@H](N3C=NC4=C3N=CN=C4N)[C@H](O)[C@@H]1O)C1=C(N2)C(=O)NC(=O)N1
- H(+) (MNXM1; mnx:PROTON), H, charge 1, SMILES [H+]
- (6Z,9Z,12Z,15Z)-octadecatetraenoyl-CoA (MNXM1103967; chebi:71489), C39H58N7O17P3S, charge -4, SMILES CC/C=C\C/C=C\C/C=C\C/C=C\CCCCC(=O)SCCNC(=O)CCNC(=O)[C@H](O)C(C)(C)COP(=O)([O-])OP(=O)([O-])OC[C@H]1O[C@@H](N2C=NC3=C2N=CN=C3N)[C@H](O)[C@@H]1OP(=O)([O-])[O-]
- FAD (MNXM1364149; chebi:57692), C27H33N9O15P2, charge 0, SMILES CC1=CC2=C(C=C1C)N(C[C@H](O)[C@H](O)[C@H](O)COP(=O)(O)OP(=O)(O)OC[C@H]1O[C@@H](N3C=NC4=C3N=CN=C4N)[C@H](O)[C@@H]1O)C1=NC(=O)NC(=O)C1=N2
- CoA (MNXM727276; chebi:57287), C21H32N7O16P3S, charge -4, SMILES CC(C)(COP(=O)([O-])OP(=O)([O-])OC[C@H]1O[C@@H](N2C=NC3=C2N=CN=C3N)[C@H](O)[C@@H]1OP(=O)([O-])[O-])[C@@H](O)C(=O)NCCC(=O)NCCS
- NAD(+) (MNXM8; chebi:57540), C21H26N7O14P2, charge -1, SMILES NC(=O)C1=CC=C[N+]([C@@H]2O[C@H](COP(=O)([O-])OP(=O)([O-])OC[C@H]3O[C@@H](N4C=NC5=C4N=CN=C5N)[C@H](O)[C@@H]3O)[C@@H](O)[C@H]2O)=C1
- H2O (WATER; mnx:WATER), H2O, charge 0, SMILES [H]O[H]

The same reaction in each source database:
- BiGG HMR_9719 (Enoyl Coenzyme A Hydratase): 9 Acetyl-CoA + 4 Flavin adenine dinucleotide reduced + 8 H+ + 8 Nicotinamide adenine dinucleotide - reduced = 8 Coenzyme A + 4 Flavin adenine dinucleotide oxidized + 8 H2O H2O + 8 Nicotinamide adenine dinucleotide + Stearidonyl coenzyme A
- VMH HMR_9719: 8 Water + 8 Nicotinamide adenine dinucleotide + 8 Coenzyme A + 4 Flavin adenine dinucleotide oxidized + stearidonyl coenzyme A => 8 h + 8 Nicotinamide adenine dinucleotide - reduced + 9 Acetyl-CoA + 4 Flavin adenine dinucleotide reduced
